RGNEF: innate immunity interactions
Curated in InnateDB. Organism: Homo sapiens.

RHOB interacts with RGNEF (physical association). two hybrid, PMID 19637314